# trans-4-hydroxycyclohexanecarboxylate dehydrogenase
EC 1.1.1.226
Class: Oxidoreductases > Acting on the CH-OH group of donors > With NAD+ or NADP+ as acceptor
Systematic name: trans-4-hydroxycyclohexane-1-carboxylate:NAD+ 4-oxidoreductase
Also called: 4-hydroxycyclohexanecarboxylate dehydrogenase (ambiguous); chcB1 (gene name)

[Reaction]
- trans-4-hydroxycyclohexane-1-carboxylate + NAD+ = 4-oxocyclohexane-1-carboxylate + NADH + H+

[Reactions in KEGG]
- trans-4-Hydroxycyclohexanecarboxylate + NAD+ <=> 4-Oxocyclohexanecarboxylate + NADH + H+ (R04307)

[Substrates]
- trans-4-hydroxycyclohexane-1-carboxylate; NAD+

[Products]
- 4-oxocyclohexane-1-carboxylate; NADH; H+

[Pathways]
- Benzoate degradation (map00362)
- Microbial metabolism in diverse environments (map01120)

[Comment]
- The enzyme from Corynebacterium cyclohexanicum is highly specific for the trans-4-hydroxy derivative. cf. EC 1.1.1.438, cis-4-hydroxycyclohexanecarboxylate dehydrogenase.

[Orthologs]
- trans-4-hydroxycyclohexanecarboxylate dehydrogenase (chcB1, K27673)

[History]
- EC 1.1.1.226 created 1990, modified 2024

[References]
- Obata H et al. Purification and properties of 4-hydroxycyclohexanecarboxylate dehydrogenase from Corynebacterium cyclohexanicum. Eur J Biochem 174:451-8 (1988) PMID:3292236
- Yamamoto T et al. Identification and characterization of a chc gene cluster responsible for the aromatization pathway of cyclohexanecarboxylate degradation in Sinomonas cyclohexanicum ATCC 51369. J Biosci Bioeng 132:621-629 (2021) PMID:34583900
